Fructose and mannose metabolism in Sungouiella intermedia
Subsystem of sintGEM, a genome-scale metabolic model of Sungouiella intermedia. It holds 18 reactions and 16 genes.

1. D-fructose 1-phosphate D-glyceraldehyde-3-phosphate-lyase, EC 4.1.2.13
   D-fructose 1-phosphate ⇌ D-glyceraldehyde + dihydroxyacetone phosphate  (cytoplasm)
   Genes: YKL060C [Seq_4943]
   KEGG R02568; MetaNetX MNXR99460

2. fructose-bisphosphate aldolase, EC 4.1.2.13
   D-fructose 1,6-bisphosphate ⇌ dihydroxyacetone phosphate + glyceraldehyde 3-phosphate  (cytoplasm)
   Genes: YKL060C [Seq_4943]
   Evidence: PMID 8435847
   MetaNetX MNXR124532

3. sedoheptulose 1,7-bisphosphate D-glyceraldehyde-3-phosphate-lyase, EC 4.1.2.13
   sedoheptulose 1,7-bisphosphate ⇌ D-erythrose 4-phosphate + dihydroxyacetone phosphate  (cytoplasm)
   Genes: YKL060C [Seq_4943]
   KEGG R01829; MetaNetX MNXR99461

4. triose-phosphate isomerase, EC 5.3.1.1
   dihydroxyacetone phosphate ⇌ glyceraldehyde 3-phosphate  (cytoplasm)
   Genes: YDR050C [Seq_4983]
   Evidence: PMID 6759603
   MetaNetX MNXR104918

5. D-sorbitol dehydrogenase (D-fructose producing), EC 1.1.1.14
   D-glucitol + NAD → D-fructose + H+ + NADH  (cytoplasm)
   Genes: YJR159W [Seq_2189]
   KEGG R00875; MetaNetX MNXR104283

6. hexokinase (D-fructose:ATP), EC 2.7.1.1
   ATP + D-fructose → ADP + D-fructose 6-phosphate + H+  (cytoplasm)
   Genes: YLR446W [Seq_1160] or YGL253W [Seq_4642]
   KEGG R00760; MetaNetX MNXR106668

7. 6-phosphofructo-2-kinase, EC 2.7.1.105
   ATP + D-fructose 6-phosphate → ADP + beta-D-fructose 2,6-bisphosphate + H+  (cytoplasm)
   Genes: YIL107C [Seq_2038] or YOL136C [Seq_4229]
   MetaNetX MNXR124534

8. fructose-2,6-bisphosphate 2-phosphatase, EC 3.1.3.46
   beta-D-fructose 2,6-bisphosphate + H2O → D-fructose 6-phosphate + phosphate  (cytoplasm)
   Genes: YLR345W [Seq_5421] or YJL155C [Seq_4589]
   KEGG R00763; MetaNetX MNXR106671

9. mannose-6-phosphate isomerase, EC 5.3.1.8
   D-mannose 6-phosphate ⇌ D-fructose 6-phosphate  (cytoplasm)
   Genes: YER003C [Seq_2411]
   KEGG R00772; MetaNetX MNXR106679

10. phosphofructokinase, EC 2.7.1.11
   ATP + D-fructose 6-phosphate → ADP + D-fructose 1,6-bisphosphate + H+  (cytoplasm)
   Genes: YGR240C [Seq_1807] or YGR240C [Seq_4965]
   Evidence: PMID 3007939
   KEGG R00756; MetaNetX MNXR106666

11. fructose-bisphosphatase, EC 3.1.3.11
   D-fructose 1,6-bisphosphate + H2O → D-fructose 6-phosphate + phosphate  (cytoplasm)
   Genes: YLR377C [Seq_2122]
   KEGG R00762; MetaNetX MNXR106670

12. dihydroxyacetone kinase, EC 2.7.1.28, 2.7.1.29
   ATP + glycerone → ADP + dihydroxyacetone phosphate + H+  (cytoplasm)
   Genes: YFL053W [Seq_3725]
   KEGG R01011; MetaNetX MNXR97361

13. hexokinase (D-glucose:ATP), EC 2.7.1.1, 2.7.1.2
   ATP + D-glucose → ADP + D-glucose 6-phosphate + H+  (cytoplasm)
   Genes: YLR446W [Seq_1160] or YDR516C [Seq_4734] or YGL253W [Seq_4642]
   Evidence: PMID 6394965
   KEGG R00299; MetaNetX MNXR100612

14. hexokinase (D-mannose:ATP), EC 2.7.1.1
   ATP + D-mannose → ADP + D-mannose 6-phosphate + H+  (cytoplasm)
   Genes: YLR446W [Seq_1160] or YGL253W [Seq_4642]
   KEGG R01326; MetaNetX MNXR95795

15. phosphomannomutase, EC 5.4.2.8
   D-mannose 1-phosphate ⇌ D-mannose 6-phosphate  (cytoplasm)
   Genes: YFL045C [Seq_1321]
   KEGG R01818; MetaNetX MNXR101729

16. L-sorbitol dehydrogenase (L-sorbose-producing), EC 1.1.1.14
   L-glucitol + NAD → H+ + L-sorbose + NADH  (cytoplasm)
   Genes: YJR159W [Seq_2189]
   MetaNetX MNXR104284

17. mannose-1-phosphate guanylyltransferase, EC 2.7.7.13
   D-mannose 1-phosphate + GTP + H+ → diphosphate + GDP-alpha-D-mannose  (cytoplasm)
   Genes: YDL055C [Seq_2722]
   KEGG R00885; MetaNetX MNXR101375

18. phosphofructokinase (s7p), EC 2.7.1.11
   ATP + sedoheptulose 7-phosphate → ADP + H+ + sedoheptulose 1,7-bisphosphate  (cytoplasm)
   Genes: YGR240C [Seq_1807] or YGR240C [Seq_4965]
   KEGG R01843; MetaNetX MNXR102510

Genes: YIL107C, YOL136C, YKL060C, YJR159W, YFL053W, YLR345W, YJL155C, YLR377C, YLR446W, YGL253W, YDR516C, YDL055C, YER003C, YGR240C, YFL045C, YDR050C